Alpha-N-acetylgalactosaminidase (gene NAGA, UniProt Q58DH9, HMDBP13594); also called Alpha-galactosidase B

Organism: Bos taurus
EC: 3.2.1.49
Specific function: Removes terminal alpha-N-acetylgalactosamine residues from glycolipids and glycopeptides. Required for the breakdown of glycolipids.
Domains: Melibiase_2 (PF16499), Melibiase_2_C (PF17450)

Reactions:
Water + IV3GalNAca-Gb4Cer = N-Acetyl-b-D-galactosamine + Globoside (experimental data; R05966)

Associated metabolites:
Hapten

Pathways:
Glycosphingolipid biosynthesis - globo and isoglobo series (map00603); Lysosome (map04142)

Gene Ontology:
Biological process: glycolipid catabolic process; carbohydrate catabolic process
Cellular component: lysosome
Molecular function: alpha-N-acetylgalactosaminidase activity

References:
PMID 16305752